MNXR157592: Galactolipid galactosyltransferase(20:5(5Z,8Z,11Z,14Z,17Z)/16:1(9Z))

Reaction: 1,2-Diacyl-sn-glycerol(14:0/16:3(6Z,9Z,12Z)) + Digalactosyl-diacylglycerol(20:5(5Z,8Z,11Z,14Z,17Z)/16:1(9Z)) = 1,2-Diacyl-3-O-galactosyl-sn-glycerol(14:0/16:3(6Z,9Z,12Z)) + 1,2-Diacyl-3-O-galactosyl-sn-glycerol(20:5(5Z,8Z,11Z,14Z,17Z)/16:1(9Z))
Not balanced or not checked.
Compounds:
- 1,2-Diacyl-sn-glycerol(14:0/16:3(6Z,9Z,12Z)) (MNXM1091501; biggM:12dgr140163n4)
- Digalactosyl-diacylglycerol(20:5(5Z,8Z,11Z,14Z,17Z)/16:1(9Z)) (MNXM1092845; biggM:dgdg205n31619Z)
- 1,2-Diacyl-3-O-galactosyl-sn-glycerol(14:0/16:3(6Z,9Z,12Z)) (MNXM1093365; biggM:mgdg140163n4)
- 1,2-Diacyl-3-O-galactosyl-sn-glycerol(20:5(5Z,8Z,11Z,14Z,17Z)/16:1(9Z)) (MNXM1093378; biggM:mgdg205n31619Z)

The same reaction in each source database:
- BiGG GGGT_EPA_HDE_13_h (Galactolipid galactosyltransferase(20:5(5Z,8Z,11Z,14Z,17Z)/16:1(9Z))): Digalactosyl-diacylglycerol(20:5(5Z,8Z,11Z,14Z,17Z)/16:1(9Z)) + 1,2-Diacyl-sn-glycerol(14:0/16:3(6Z,9Z,12Z)) = 1,2-Diacyl-3-O-galactosyl-sn-glycerol(20:5(5Z,8Z,11Z,14Z,17Z)/16:1(9Z)) + 1,2-Diacyl-3-O-galactosyl-sn-glycerol(14:0/16:3(6Z,9Z,12Z))
